Ortholog: protein transport protein SEC9
KEGG ortholog K19950
Symbol: SEC9

## Functional classification
KEGG Orthology (KO) > Brite Hierarchies > Protein families: genetic information processing > Membrane trafficking
Membrane trafficking > SNARE > SNAP-25 (Qb,c) > SNAP-25

## Genes in model organisms
Saccharomyces cerevisiae (budding yeast): SEC9
Schizosaccharomyces pombe (fission yeast): sec9

## References
Lehman K et al. Yeast homologues of tomosyn and lethal giant larvae function in exocytosis and are associated with the plasma membrane SNARE, Sec9. J Cell Biol 146:125-40 (1999) doi:10.1083/jcb.146.1.125
